Organism: Homo sapiens
Source: Vesiclepedia, tissue

Members (929):
1. 2, A2M, AARS1, ABCE1, ACACA, ACAN, ACLY, ACO1, ACOT7, ACTA2, ACTB, ACTC1, ACTL6A, ACTN1, ACTN3, ACTN4, ACTR1A, ACTR2, ACTR3, ADAM10, ADGRG6, ADK, ADRM1, AFP, AGRN, AHCY, AHNAK, AHSG, AIMP2, AKAP12, AKR1A1, ALCAM, ALDH16A1, ALDH7A1, ALDOA, ALDOC, AMBP, ANKFY1, ANPEP, ANXA1, ANXA2, ANXA3, ANXA5, ANXA6, AP1B1, AP2B1, AP2M1, APEH, APLP1, APLP2
2. APMAP, APOA1, APOB, APOE, APOH, APP, ARF3, ARF4, ARHGDIA, ARL1, ARL15, ARL6IP1, ARPC1B, ARPC2, ATG7, ATIC, ATP1A1, ATP1B3, ATP2B1, ATP6V1B2, ATRN, AXL, BANF1, BASP1, BGN, BLMH, BMP1, BRD9, BSG, BUB3, BZW1, C16orf82, C1QTNF3, C1R, C3, C4A, C4B, C5, C7, C9, CAD, CALM1, CALM2, CALM3, CALR, CAMK2B, CAP1, CAPZA1, CAPZA2, CAPZB
3. CAST, CAV1, CAVIN1, CBR1, CCBE1, CCT2, CCT3, CCT4, CCT5, CCT6A, CCT7, CCT8, CD109, CD151, CD44, CD47, CD59, CD5L, CD63, CD81, CD82, CD9, CDC42, CDH13, CDK1, CEP350, CFH, CFL1, CHMP5, CLIC1, CLIC4, CLIP1, CLSTN1, CLTA, CLTB, CLTC, CLU, CNP, CNTN1, COL10A1, COL12A1, COL1A1, COL1A2, COL23A1, COL3A1, COL4A1, COL4A2, COL5A1, COL5A2, COL6A1
4. COL6A3, COL7A1, COLGALT1, COMP, COPA, COPB1, COPB2, COPE, COPG1, COPS2, COPS4, COPS6, COPS7B, CORO1C, CPNE1, CPNE8, CRIM1, CS, CSE1L, CSF1, CSNK2A1, CSNK2B, CSPG4, CTNNA1, CTNND1, CTSB, CYFIP1, DARS1, DAZAP1, DBN1, DBNL, DCTN1, DCTN2, DCTN4, DDB1, DDX17, DDX39B, DDX3X, DDX5, DDX6, DEK, DHX15, DHX9, DIAPH1, DKK3, DLG2, DNAJA1, DNAJA2, DNAJB1, DNAJB6
5. DNAJC13, DNM2, DNPEP, DOCK7, DPYSL2, DSP, DSTN, DYNC1H1, DYNC1I2, DYNC1LI1, DYNLL1, ECM1, ECPAS, EDIL3, EEA1, EEF1A1, EEF1B2, EEF1D, EEF1G, EEF2, EFEMP1, EFTUD2, EHD1, EHD2, EIF2S3, EIF3A, EIF3B, EIF3CL, EIF3D, EIF3E, EIF3F, EIF3H, EIF3I, EIF3K, EIF3L, EIF3M, EIF4A1, EIF4A2, EIF4A3, EIF4E, EIF4G1, EIF5A, EIF6, EML4, ENO1, EPB41L2, EPHA2, EPHB2, EPPK1, EPRS1
6. ERBIN, ERGIC2, ESD, EWSR1, EXOC1, EZR, F2, F3, F5, FARSA, FASN, FAT1, FBLN1, FBLN2, FBN1, FBN2, FDPS, FEN1, FERMT2, FGB, FKBP4, FKBP5, FLG2, FLII, FLNA, FLNB, FLNC, FMC1, FN1, FN3K, FN3KRP, FRYL, FSCN1, FSTL1, FTH1, FTL, FUBP1, FUS, G6PD, GANAB, GAPDH, GARS1, GART, GBE1, GC, GDI2, GEMIN5, GFPT1, GNA11, GNA13
7. GNAI1, GNAI2, GNAS, GNB1, GNB2, GNB4, GNG5, GOLGA6L4, GOLM1, GOT1, GPC1, GPI, GPRC5A, GPS1, GREM1, GSN, GSTM3, GYG1, GYS1, H1-0, H1-1, H1-10, H1-2, H1-3, H1-4, H1-5, H2AC12, H2AC15, H2AC18, H2AC4, H2BC11, H2BC17, H2BC18, H3-3A, H3C11, H3C15, H4C4, HABP2, HBA2, HBB, HBD, HDAC2, HEXB, HGFAC, HMGB1, HMGN2, HNRNPA1, HNRNPA2B1, HNRNPA3, HNRNPAB
8. HNRNPC, HNRNPD, HNRNPF, HNRNPH1, HNRNPK, HNRNPL, HNRNPM, HNRNPR, HNRNPU, HNRNPUL1, HNRNPUL2, HP1BP3, HRNR, HSP90AA1, HSP90AB1, HSP90B1, HSPA1A, HSPA1B, HSPA4, HSPA5, HSPA8, HSPA9, HSPB1, HSPD1, HSPG2, HSPH1, HTRA1, HUWE1, HYOU1, IARS1, ICAM1, IGF2R, IGFBP7, IGLL5, IGSF8, ILF2, ILF3, ILK, IMPDH2, IPO5, IPO9, IQGAP1, IST1, ITGA2, ITGA3, ITGA5, ITGA6, ITGAV, ITGB1, ITGB4
9. ITGBL1, ITIH1, ITIH2, ITIH3, ITIH4, ITPA, JUP, KCMF1, KHDRBS1, KHSRP, KIF20B, KIF5B, KLC1, KPNA2, KPNB1, KRT1, KRT10, KRT14, KRT16, KRT18, KRT2, KRT5, KRT6A, KRT8, KRT9, KTN1, L1CAM, LAMA4, LAMA5, LAMB1, LAMB2, LAMC1, LAMP1, LAMP2, LAP3, LAPTM4A, LARP1, LARS1, LDHA, LDHB, LDLR, LGALS1, LGALS3BP, LIMA1, LITAF, LMNA, LMNB1, LMNB2, LOXL2, LRP1
10. LRRFIP1, LRRN1, LTBP4, LTF, LUC7L, LUC7L3, LUM, M6PR, MACF1, MACROH2A1, MAMDC2, MAP1B, MAP4, MAPK1, MARCKS, MARS1, MAT2A, MATN2, MATR3, MCAM, MCM2, MCM3, MCM4, MCM5, MCM6, MCM7, MDK, MELTF, MFGE8, MIF, MMP2, MMRN1, MRC2, MSN, MT1G, MTA2, MTHFD1, MVP, MYADM, MYH9, MYL12A, MYL12B, MYL6, MYO1C, MYOF, NAA15, NACA, NANS, NAP1L1, NASP
11. NCAM1, NCAPG, NCL, NCSTN, NEK5, NEO1, NIBAN1, NIBAN2, NID1, NME1, NME2, NMT1, NMT2, NNMT, NONO, NOTCH2, NPEPPS, NPM1, NPTN, NRAS, NRP1, NSFL1C, NT5E, NTN4, NUDCD1, NUMA1, NUTF2, OGA, OLA1, OTUB1, P4HA1, P4HA2, P4HB, PA2G4, PABPC1, PAFAH1B1, PAFAH1B3, PAICS, PARK7, PARP1, PCBP1, PCBP2, PCNA, PDCD6, PDCD6IP, PDIA3, PDIA4, PDLIM1, PDXK, PEBP1
12. PFAS, PFKL, PFKP, PFN1, PGAM1, PGD, PGK1, PHF5A, PHGDH, PHKG2, PIAS3, PKM, PLAU, PLAUR, PLEC, PLG, PLOD1, PLOD2, PLOD3, PLSCR3, PLTP, PLXNB2, PODXL, POSTN, POTEE, PPA1, PPARD, PPIE, PPP1CA, PPP2CA, PPP2R1A, PRDX4, PRDX5, PRG4, PRKAR1A, PRKAR2A, PRKCSH, PRKDC, PRMT1, PRNP, PRPF19, PRPF8, PRSS23, PSMA1, PSMA2, PSMA3, PSMA4, PSMA5, PSMA6, PSMA7
13. PSMB1, PSMB10, PSMB2, PSMB3, PSMB4, PSMB5, PSMB6, PSMB7, PSMB8, PSMB9, PSMC1, PSMC2, PSMC3, PSMC4, PSMC5, PSMC6, PSMD1, PSMD11, PSMD12, PSMD13, PSMD14, PSMD2, PSMD3, PSMD4, PSMD6, PSMD7, PSMD8, PSME2, PTGES3, PTGFRN, PTK7, PTPRG, PTTG1IP, PTX3, PVR, PXDN, PYGB, PYGL, QARS1, QSOX1, RAB10, RAB1A, RAB35, RAB5C, RAB7A, RAB8B, RAC1, RACK1, RAD23B, RALA
14. RALY, RAN, RANBP1, RANGAP1, RAP1B, RARS1, RBBP4, RBBP7, RBM39, RDX, RECQL, REEP5, RFTN1, RHOA, RHOC, RNH1, RNPEP, ROCK2, RPA1, RPL10, RPL10A, RPL11, RPL12, RPL13, RPL13A, RPL14, RPL15, RPL17, RPL18, RPL18A, RPL19, RPL21, RPL22, RPL23, RPL23A, RPL24, RPL26, RPL27, RPL27A, RPL28, RPL29, RPL3, RPL30, RPL31, RPL32, RPL34, RPL35A, RPL36, RPL36AL, RPL37
15. RPL37A, RPL38, RPL4, RPL5, RPL6, RPL7, RPL7A, RPL8, RPL9P8, RPLP0, RPLP1, RPLP2, RPS10, RPS11, RPS12, RPS13, RPS14, RPS15, RPS15A, RPS16, RPS17, RPS18, RPS19, RPS2, RPS20, RPS21, RPS23, RPS24, RPS25, RPS26, RPS27, RPS27A, RPS27L, RPS28, RPS3, RPS3A, RPS4X, RPS4Y1, RPS5, RPS6, RPS7, RPS8, RPS9, RPSA, RRAS2, RRM1, RSL1D1, RTCB, RTN4, RUVBL1
16. RUVBL2, S100A10, S100A11, S100A16, S100A6, S100A7, SARS1, SDC1, SDC2, SDC4, SDCBP, SEC23A, SEPTIN2, SEPTIN7, SEPTIN8, SEPTIN9, SERBP1, SERINC1, SERPINA1, SERPINA10, SERPINA5, SERPINA7, SERPINC1, SERPIND1, SERPINE1, SERPINE2, SERPINF1, SERPINF2, SERPINH1, SET, SETSIP, SF1, SF3A1, SF3A3, SF3B2, SF3B3, SF3B4, SFPQ, SHMT2, SLC16A1, SLC16A3, SLC1A4, SLC1A5, SLC2A1, SLC38A2, SLC3A2, SLC44A1, SLC44A2, SLC7A5, SMC2
17. SMC4, SMN1, SMS, SNAP23, SND1, SNRNP200, SNRNP70, SNRPD1, SNRPD2, SNRPD3, SOD1, SPAG9, SPARC, SPARCL1, SPOCK1, SPTAN1, SPTBN1, SPTBN4, SREBF1, SRGN, SRRT, SRSF1, SRSF11, SRSF2, SRSF3, SRSF6, SRSF7, SSRP1, STC2, STIP1, STOM, STRAP, STX4, STXBP3, SUPT16H, SYNCRIP, TACSTD2, TAGLN2, TALDO1, TCOF1, TCP1, TF, TFRC, TGFBI, TGM2, TGOLN2, THAP5, THBS1, THBS2, THY1
18. TIMP1, TIMP2, TINAGL1, TKT, TLN1, TMEM128, TMOD2, TNC, TNPO1, TP53, TP53BP1, TPI1, TPM1, TPM2, TPM3, TPM4, TPP2, TPR, TRA2B, TRIM23, TRIM25, TRIM28, TSN, TSNAX, TSPAN14, TSPAN4, TTLL12, TUBA1A, TUBA1C, TUBA4A, TUBB, TUBB1, TUBB2A, TUBB2B, TUBB3, TUBB4A, TUBB4B, TUBB6, TUBG1, TXN, U2AF2, UAP1, UBA1, UBR4, UGP2, UPF1, USP5, USP9X, VARS1, VASP
19. VAT1, VCAM1, VCAN, VCL, VCP, VIM, VNN1, VPS35, VTN, VWA1, WASHC4, WDR1, WDR72, WDR82, XPNPEP1, XPO1, XPO7, XRCC5, XRCC6, YBX1, YBX3, YWHAB, YWHAE, YWHAG, YWHAH, YWHAQ, YWHAZ, ZDBF2, ZNRD2

Category: Bronchial epithelial cells